BglP-EIIA (cpd16152) in ModelSEED biochemistry

Formed in:
- BglP-EIIBC + BglP-EIIA-phosphate <=> BglP-EIIBC-phosphate + BglP-EIIA (rxn11073)
- BglP-EIIA-phosphate + Mal-EIIBC <=> BglP-EIIA + Mal-EIIBC-phosphate (rxn11074)
- BglP-EIIA-phosphate + SacP-EIIBC <=> BglP-EIIA + SacP-EIIBC-phosphate (rxn11075)
- BglP-EIIA-phosphate + Tre-EIIBC <=> BglP-EIIA + Tre-EIIBC-phosphate (rxn11076)
Consumed in:
- BglP-EIIA + HPr-His15-phosphate <=> BglP-EIIA-phosphate + HPr (rxn11072)